2-(4-((4-(6-methoxy-3-pyridinyl)-5-(4-(trifluoromethoxy)phenyl)-2-thiazolyl)methoxy)-2-methylphenoxy)acetic acid
organism not stated, Comparative Toxicogenomics Database, MeSH C573693

Interactions in context:
- 2-(4-((4-(6-methoxy-3-pyridinyl)-5-(4-(trifluoromethoxy)phenyl)-2-thiazolyl)methoxy)-2-methylphenoxy)acetic acid binds to and results in increased activity of PPARD protein (PMID 22193206)
